Ligand: Ccl1
Organism: Mus musculus
Protein name: C-C motif chemokine 1

Receptors in cell-cell communication lists:
Ccr8 (C-C chemokine receptor type 8): listed by Baccin 2020, Cain 2020, CellChatDB v2, CellTalkDB, LIANA mouse consensus, NicheNet v1, OmniPath ligrecextra, Skelly 2018, Yuzwa 2016; CCL signalling; secreted signaling; KEGG: mmu04060; stimulation; Chemokine; secreted ligand; curators' verdict: not expressed; PMID 9469461, 10699158, 24218476, 16221874, 11154210, 10419462, 9207005, 11470772, 12967681, 10910894, 9211859, 12645948
Ackr4 (Atypical chemokine receptor 4): listed by CellChatDB v2, LIANA mouse consensus, OmniPath ligrecextra; CCL signalling; secreted signaling; KEGG: mmu04060; stimulation
Ccr1 (C-C chemokine receptor type 1): listed by NicheNet v1, Yuzwa 2016; predicted
Ackr1 (Atypical chemokine receptor 1): listed by CellChatDB v2; CCL signalling; secreted signaling; PMID 26740381